MNXR140542: reaction in the MetaNetX namespace

Reaction: aldehydo-D-ribose 5-phosphate (MNXM1363911) + 2 H(+) (MNXM1) = 5-O-phosphono-beta-D-ribofuranose (MNXM38271)
Mass and charge balanced.

The same reaction in each source database:
- MetaCyc RXN-15346: beta-D-ribose 5-phosphate => aldehydo-D-ribose 5-phosphate
